MNXR144480: sepiapterin reductase (L-erythro-7,8-dihydrobiopterin forming)

Reaction: L-sepiapterin + NADH + H(+) = D-erythro-7,8-dihydrobiopterin + NAD(+)
Mass and charge balanced.
EC numbers: 1.1.1.153 (sepiapterin reductase (L-erythro-7,8-dihydrobiopterin forming))

The same reaction in each source database:
- SABIO-RK 9566: NADH + H+ + Sepiapterin = NAD+ + 7,8-Dihydrobiopterin
